MNXR172158: alcohol dehydrogenase (nicotinoprotein)

Reaction: acetophenone (MNXM1719) + 4-(hydroxylamino)-N,N-dimethylaniline (MNXM2616) = N,N-dimethyl-4-nitrosoaniline (MNXM2697) + 1-phenylethanol (MNXM4946)
Mass and charge balanced.
EC numbers: 1.1.99.36 (alcohol dehydrogenase (nicotinoprotein))

The same reaction in each source database:
- SABIO-RK 14268: 1-Phenylethanol + N,N-Dimethyl-4-nitrosoaniline = Acetophenone + 4-(Hydroxylamino)-N,N-dimethylaniline
